Compound: Galanolactone
KEGG compound C17498
Also called: (+)-Galanolactone

[Properties]
Formula: C20H30O3
Exact mass: 318.2195
Mol weight: 318.45

[Classification]
Phytochemical compounds > Terpenoids > Diterpenoids (C20) > Labdanes

[Cross-references]
CAS: 115753-79-2
PubChem: 96023844
ChEBI: 81135
KNApSAcK: C00034848
NIKKAJI: J393.485C
